IL1RL1+IL1RAP
Organism: Homo sapiens

Ligands in cell-cell communication lists:
IL33 (Interleukin-33): listed by CellChatDB v2, CellPhoneDB v5, ICELLNET v2; IL1 signalling; secreted signaling; KEGG: hsa04060; Signaling by Interleukin; ligand-receptor; Cytokine: IL1 family; PMID 20959797, 24332029